oppABCDF
Escherichia coli K-12 MG1655, RegulonDB 14.5

Location: 1301182-1306768, forward strand
Promoter sequences: the transcription start is the capital letter

Genes in order:
1. oppA (b1243): oligopeptide ABC transporter periplasmic binding protein
2. oppB (b1244): murein tripeptide ABC transporter / oligopeptide ABC transporter inner membrane subunit OppB
3. oppC (b1245): murein tripeptide ABC transporter / oligopeptide ABC transporter inner membrane subunit OppC
4. oppD (b1246): murein tripeptide ABC transporter / oligopeptide ABC transporter ATP binding subunit OppD
5. oppF (b1247): murein tripeptide ABC transporter / oligopeptide ABC transporter ATP binding subunit OppF

Transcription units:
- oppA, from promoter oppAp2, start -266 from oppA, sequence gcttaacaattttgcaaaatgtattggcgagtaagaaccgcatttggtactttccgggcaAccgccagacgattctttatt. Weak evidence, PMID 36860088.
- oppB, oppC, oppD, oppF, from promoter oppBp, start -93 from oppB, sequence gtggctataccggcaaagatccgctggataatacctatacccggaatatgtacattgtgaAgcactaatggcaatacgtgg. Weak evidence, PMID 3080404, 31704256.
- oppA, oppB, oppC, oppD, oppF, from promoter oppAp (sigma28), start -97 from oppA, sequence atcgtctgaatcaccagaataaataaagtcggtgatagtaatacgtaacgataaagtaacCtgacagcagaaagtctccga; repressed by [2Fe-2S] cluster, ModE-molybdate, ArcA-phosphorylated, Lrp, GcvB. Weak evidence, PMID 3080404, 2821267, 31540875.
